Clobazam Drug Metabolism Action Pathway (SMP0142807, PW144475)

Organism: Homo sapiens
Category: Metabolite Pathway / Drug Action

Compounds and other labels in the diagram:
Clobazam